Complex: SCF-Dia2 ubiquitin ligase complex
Organism: Saccharomyces cerevisiae S288C
Complex Portal accession: CPX-3250
Assembly: Heteropentamer

SCF-Dia2 is a member of the SCF (Skp1-Cullin-F-box) E3 ubiquitin ligase family, in which the F-box protein, Dia2, forms the substrate recognition subunit. The complex may form a homodimer. SCF-Dia2 is involved in a number of cellular processes: it has been associated with replication stress response and is considered part of the replisome progression complex responsible for fork stability. CSF-Dia2 has also been linked to part of the intra-S phase DNA damage checkpoint. It is also involved in transcriptional silencing at telomeres and mating type loci, as well as regulating transcription by mediating assembly of the RSC complex. It is required for the degradation of Cdc6 in G1.

Gene Ontology: subtelomeric heterochromatin assembly (GO:0031509); SCF ubiquitin ligase complex (GO:0019005); ubiquitin protein ligase activity (GO:0061630); ubiquitin-dependent protein catabolic process (GO:0006511); intra-S DNA damage checkpoint (GO:0031573); chromatin silencing at silent mating-type cassette (GO:0030466)

Components:
- CDC34 (Ubiquitin-conjugating enzyme E2-34 kDa, UniProt P14682), 1 copy
- SKP1 (Suppressor of kinetochore protein 1, UniProt P52286), 1 copy
- HRT1 (RING-box protein HRT1, UniProt Q08273), 1 copy
- DIA2 (Protein DIA2, UniProt Q08496), 1 copy
- CDC53 (Cell division control protein 53, UniProt Q12018), 1 copy

EC: 6.3.2.19
Evidence: biological system reconstruction evidence based on inference from background scientific knowledge used in manual assertion (ECO:0005547)
References: PMID 22844255, PMID 21701592, PMID 23172854, PMID 15571813, PMID 15688063, PMID 14747994